Pathway: UDP-N-acetyl-alpha-D-glucosamine biosynthesis
Organism: Streptococcus pyogenes serotype M28 (strain MGAS6180)

Class: Nucleotide-sugar biosynthesis

Sub-pathway: N-acetyl-alpha-D-glucosamine 1-phosphate from alpha-D-glucosamine 6-phosphate (route II)
Step 2 of 2: Bifunctional protein GlmU, gene glmU (M28_Spy0351), UniProt Q48UZ1, EC 2.7.7.23, 2.3.1.157
  alpha-D-glucosamine 1-phosphate + acetyl-CoA = N-acetyl-alpha-D-glucosamine 1-phosphate + CoA + H(+) [RHEA:13725]
  N-acetyl-alpha-D-glucosamine 1-phosphate + UTP + H(+) = UDP-N-acetyl-alpha-D-glucosamine + diphosphate [RHEA:13509]
  Cofactors: Mg(2+)
  Location: Cytoplasm
  Evidence for the pathway: by sequence model

Sub-pathway: UDP-N-acetyl-alpha-D-glucosamine from N-acetyl-alpha-D-glucosamine 1-phosphate
Step 1 of 1: Bifunctional protein GlmU, gene glmU (M28_Spy0351), UniProt Q48UZ1, EC 2.7.7.23, 2.3.1.157
  alpha-D-glucosamine 1-phosphate + acetyl-CoA = N-acetyl-alpha-D-glucosamine 1-phosphate + CoA + H(+) [RHEA:13725]
  N-acetyl-alpha-D-glucosamine 1-phosphate + UTP + H(+) = UDP-N-acetyl-alpha-D-glucosamine + diphosphate [RHEA:13509]
  Cofactors: Mg(2+)
  Location: Cytoplasm
  Function: Catalyzes the last two sequential reactions in the de novo biosynthetic pathway for UDP-N-acetylglucosamine (UDP-GlcNAc). The C-terminal domain catalyzes the transfer of acetyl group from acetyl coenzyme A to glucosamine-1-phosphate (GlcN-1-P) to produce N-acetylglucosamine-1-phosphate (GlcNAc-1-P), which is converted into UDP-GlcNAc by the transfer of uridine 5-monophosphate (from uridine 5-triphosphate), a reaction catalyzed by the N-terminal domain.
  Evidence for the pathway: by sequence model
